A mathematical model

Compartments: Cell (size 1)

Species
- Xa: initial 0
- II: initial 950
- IIa: initial 0
- ATIII: initial 3000
- TF: initial 0.0005
- VIIa: initial 10

Reactions
1. Factor X activation: (nothing) => Xa
   modifiers: TF, VIIa, IIa
   rate = Cell * F1(a1, TF, VIIa, X0, Xa, a2, IIa, a3, O)
2. Prothrombin activation: II => IIa
   modifier: Xa (raises the rate)
   rate = Cell * F2(b1, Xa, k3, IIa, k4, k5, II)
3. Prothrombin inactivation by ATIII: IIa => (nothing)
   modifier: ATIII (raises the rate)
   rate = Cell * F3(b2, IIa, ATIII)
4. ATIII utilization in Xa inactivation: ATIII => (nothing)
   modifier: Xa (raises the rate)
   rate = Cell * F3(a4, ATIII, Xa)
5. ATIII utilization in IIa inactivation: ATIII => (nothing)
   modifier: IIa (raises the rate)
   rate = Cell * F3(b2, ATIII, IIa)
6. Factor X inactivation: Xa => (nothing)
   modifier: ATIII (raises the rate)
   rate = Cell * F3(a4, Xa, ATIII)

Functions
- F2(b1, Xa, k3, IIa, k4, k5, II) = (b1 * Xa + k3 * IIa + k4 * IIa^2 + k5 * IIa^3) * II
- F1(a1, TF, VIIa, X, Xa, a2, IIa, a3, O) = a1 * TF * VIIa * (X - Xa) + a2 * IIa * (X - Xa) + a3 * O * IIa * (X - Xa)
- F3(k, S, M) = k * S * M

Parameters
b1 = 0.03 1/(nmol*s); k3 = 1.5e-05 1/(nmol*s); k4 = 8e-06 1/(nmol^3*s); k5 = 1e-10 1/(nmol^3*s); a4 = 8e-06 1/(nmol*s); b2 = 10.04 1/(nmol^6*s); a1 = 1e-05 1/(nmol^2*s); a2 = 1e-10 1/(nmol*s); a3 = 0.0134 1/(nmol*l*s); X0 = 80; O = 0 1/l

This is Bouchnita2020 - Model for blood coagulation under venous flow condition (BioModels MODEL2011030003).

Publication: PMID 32726315

A numerical simulation model to reproduce in vitro experiments of blood coagulation in microfluidic capillaries. A reduced one-equation model of thrombin distribution from the previous model under simplifying hypotheses and used to determine the conditions of clotting initiation on the platelet count, the shear rate, and the plasma composition.